Organism: Saccharomyces cerevisiae S288C
EC: 1.8.1.9
Location: Mitochondrion
General function: Involved in oxidoreductase activity
Specific function: Acts on mitochondrial thioredoxin 3. Implicated in the defense against oxidative stress

Pathways
Pyrimidine metabolism (PW002469); Selenocompound metabolism (PW002472); Pyrimidine metabolism (ec00240); Selenocompound metabolism (ec00450)

Reactions
NADPH + hydron + Methylselenic acid => methylselenol + NADP + water

Metabolites
NADPH; NADP; hydron; water; methylselenol; Methylselenic acid

Gene Ontology
Component: intracellular part; cytoplasm; cell part
Function: binding; nucleoside binding; purine nucleoside binding; adenyl nucleotide binding; FAD or FADH2 binding; oxidoreductase activity; antioxidant activity; catalytic activity; thioredoxin-disulfide reductase activity
Process: cellular metabolic process; oxidation reduction; oxygen and reactive oxygen species metabolic process; superoxide metabolic process; metabolic process; removal of superoxide radicals

References
PMID 8091229, PMID 17322287, PMID 10037727, PMID 14562106

Protein: Thioredoxin reductase 2, mitochondrial (TRR2, YHR106W, UniProt P38816)